MNXR113225: S-adenosyl-L-methionine:mycinamicin VI 2''-O-methyltransferase

Reaction: S-adenosyl-L-homocysteine + H(+) + mycinamicin III = S-adenosyl-L-methionine + mycinamicin VI
Mass and charge balanced.
EC numbers: 2.1.1.238 (mycinamicin VI 2''-O-methyltransferase)

The same reaction in each source database:
- KEGG R09822 (S-adenosyl-L-methionine:mycinamicin VI 2''-O-methyltransferase): Mycinamicin VI + S-Adenosyl-L-methionine <=> Mycinamicin III + S-Adenosyl-L-homocysteine
- MetaCyc RXN-12801: S-adenosyl-L-methionine + mycinamicin VI => S-adenosyl-L-homocysteine + mycinamicin III + H+
- Rhea 31643: mycinamicin VI + S-adenosyl-L-methionine = mycinamicin III + S-adenosyl-L-homocysteine + H(+)
- ModelSEED rxn16663 (S-adenosyl-L-methionine:mycinamicin VI 2''-O-methyltransferase; MycE; R09822; mycinamicin VI 2''-O-methyltransferase): S-Adenosyl-L-methionine + Mycinamicin VI = S-Adenosyl-homocysteine + H+ + Mycinamicin III
